4alpha, 14alpha-dimethyl ergosta-8,25(27)-dienol (cpd32427) in ModelSEED biochemistry

formula C30H50O, charge 0, mass 426.724; SMILES C=C(C)[C@@H](C)CC[C@@H](C)[C@H]1CC[C@@]2(C)C3=C(CC[C@]12C)[C@@]1(C)CC[C@H](O)[C@@H](C)[C@@H]1CC3; InChIKey ZNGUCFLTOCTQKJ-AJGJEUHPSA-N

MetaCyc CPD-14889

Formed in:
- (24R)-24-Methylcycloarta-25-en-3-beta-ol <=> 4alpha, 14alpha-dimethyl ergosta-8,25(27)-dienol (rxn47547)
- H+ + 4beta-carboxycyclolaudenol <=> CO2 + 4alpha, 14alpha-dimethyl ergosta-8,25(27)-dienol (rxn60653)
Consumed in:
- 4alpha, 14alpha-dimethyl ergosta-8,25(27)-dienol <=> ergosta-8,25(27)-dienol (rxn45036)
- 3 O2 + 3 Reduced flavin + 4alpha, 14alpha-dimethyl ergosta-8,25(27)-dienol <=> 4 H2O + Formate + 4 H+ + 3 Flavin + 4alpha-methyl ergosta-8,14,25(27)-trienol (rxn58395)